MIR4443 (Homo sapiens): relations recorded in Comparative Toxicogenomics Database

MIR4443 is affected by baicalein [PMID 33838155]; chromium(6+) [PMID 35101437]; isoprene [PMID 31765140].